Changes provoked by aerobic exercise training on microRNA‐1 downstream‐associated pathways in patients with chronic heart failure with reduced ejection fraction (HFrEF)
Effects of aerobic and inspiratory training on skeletal muscle microRNA‐1 and downstream‐associated pathways in patients with heart failure. Ligia M. Antunes‐Correa, et al. J Cachexia Sarcopenia Muscle. 2020 Feb;11(1):89-102. PMC7015255, F6

Changes provoked by aerobic exercise training on microRNA‐1 downstream‐associated pathways in patients with chronic heart failure with reduced ejection fraction (HFrEF). Note that despite the increase in microRNA‐1 levels, the PI3K‐AKT pathway is increased, which seems to be associated with a reduction in PTEN levels. In addition, HDAC4 levels decrease, which leads to an increase in follistatin, MEF2C, and MyoD levels. These changes improve protein synthesis, skeletal muscle differentiation, and myocyte fusion. The consequence of such changes is an increase in muscle cross‐sectional area.

Candidate Homo sapiens genes, from OCR of the figure and alias matching: PTEN, HDAC4, MTOR, MEF2C
